Oxidative phosphorylation in Phaeodactylum tricornutum CCAP 1055/1
Subsystem of iLB1027_lipid, a genome-scale metabolic model of Phaeodactylum tricornutum CCAP 1055/1. It holds 13 reactions and 53 genes.

- Fumarate + Ubiquinol-9 ⇌ Ubiquinone-9 + Succinate in the mitochondria. Succinate-Q oxidoreductase Complex II, encoded by PHATRDRAFT_41812 and SDH2 and PHATRDRAFT_51720 and PHATRDRAFT_10356.
- H2O + Diphosphate → H+ + 2 Phosphate in the chloroplast. Inorganic diphosphatase, encoded by PHATRDRAFT_14529.
- H2O + Diphosphate → H+ + 2 Phosphate in the mitochondria. Inorganic diphosphatase (EC 3.6.1.1), encoded by PHATRDRAFT_32923. Rhea 24577, 24576; KEGG R00004; MetaNetX MNXR100808.
- ADP [mitochondria] + 4 H+ [cytosol] + Phosphate [mitochondria] ⇌ ATP [mitochondria] + H2O [mitochondria] + 3 H+ [mitochondria]. ATP synthase (four protons for one ATP) (EC 3.6.3.14), encoded by PHATRDRAFT_14618 and atpB and PHATRDRAFT_31465 and PHATRDRAFT_18398 and Phatr3_EG01455 and ADY18510_AT1 and ADY18528_AT1 and PHATRDRAFT_44603. MetaNetX MNXR96136.
- 5 H+ [mitochondria] + NADH [mitochondria] + Ubiquinone-9 [mitochondria] → 4 H+ [cytosol] + NAD+ [mitochondria] + Ubiquinol-9 [mitochondria]. NADH-ubiquinone oxidoreductase, encoded by PHATRDRAFT_14260 and PHATRDRAFT_22919 and PHATRDRAFT_41645 and PHATRDRAFT_43944 and ADY18499_AT1 and ADY18500_AT1 and ADY18501_AT1 and ADY18504_AT1 and ADY18506_AT1 and ADY18507_AT1 and ADY18521_AT1 and ADY18529_AT1 and ADY18530_AT1 and ADY18531_AT1 and ADY18533_AT1 and PHATRDRAFT_17671 and PHATRDRAFT_28620 and PHATRDRAFT_11305 and PHATRDRAFT_34392 and ACPZ and PHATRDRAFT_26970 and PHATRDRAFT_11373.
- FADH2 + Ubiquinone-9 → FAD + Ubiquinol-9 in the mitochondria. Electron transfer flavoprotein-ubiquinone oxidoreductase, encoded by PHATRDRAFT_42245 and PHATRDRAFT_12373 and PHATRDRAFT_17860.
- H2O + Inorganic triphosphate → H+ + Phosphate + Diphosphate in the cytosol. Inorganic triphosphatase (EC 3.6.1.25), encoded by PHATR_21183. Rhea 14158, 14160; KEGG R00138; MetaNetX MNXR103069.
- O2 + 2 Ubiquinol-9 → 2 H2O + 2 Ubiquinone-9 in the mitochondria. Alternative oxidase, mitochondria, encoded by MPDC.
- 2 O2 + Ubiquinol-9 → Ubiquinone-9 + 2 Superoxide in the mitochondria. Superoxide formation, no gene assigned.
- 2 Superoxide → Hydrogen peroxide + O2 in the mitochondria. Superoxide dismutase, encoded by SOD2.
- 2 Ferrocytochrome c C42H53FeN8O6S2 + Hydrogen peroxide + 2 H+ → 2 Ferricytochrome c C42H52FeN8O6S2 + 2 H2O in the mitochondria. Cytochrome c peroxidase, mitochondrial, encoded by PHATRDRAFT_draft1023 or PHATRDRAFT_draft1645.
- 2 Ferricytochrome c C42H52FeN8O6S2 [mitochondria] + Ubiquinol-9 [mitochondria] → 2 Ferrocytochrome c C42H53FeN8O6S2 [mitochondria] + 2 H+ [cytosol] + Ubiquinone-9 [mitochondria]. Ubiquinol-cytochrome c oxidoreductase Complex III, encoded by (PHATRDRAFT_12233 and PHATRDRAFT_46133 and ADY18532_AT1 and Phatr3_EG01164 and PHATRDRAFT_20948) or (PHATRDRAFT_12233 and PHATRDRAFT_46133 and ADY18532_AT1 and Phatr3_EG01164 and PHATRDRAFT_26515).
- 4 Ferrocytochrome c C42H53FeN8O6S2 [mitochondria] + 8 H+ [mitochondria] + O2 [mitochondria] → 4 Ferricytochrome c C42H52FeN8O6S2 [mitochondria] + 2 H2O [mitochondria] + 4 H+ [cytosol]. Cytochrome c oxidase Complex IV, encoded by (ADY18505_AT1 and ADY18503_AT1 and PHATRDRAFT_11016 and PHATRDRAFT_20948) or (ADY18505_AT1 and ADY18503_AT1 and PHATRDRAFT_11016 and PHATRDRAFT_26515). MetaNetX MNXR96971.